# Midodrine Drug Metabolism Action Pathway (SMP0142674, PW144342)

Organism: Homo sapiens
Category: Metabolite Pathway / Drug Action

## Compounds and other labels in the diagram
Midodrine